Fis DNA-binding transcriptional dual regulator (DNA-binding protein Fis, fis, UniProt P0A6R3)

Organism: Escherichia coli K-12

Reactions it takes part in
2 Fis DNA-binding transcriptional dual regulator => 2 Fis DNA-binding transcriptional dual regulator

Regulation
Fis DNA-binding transcriptional dual regulator activates (+) Promoter
Fis DNA-binding transcriptional dual regulator activates (+) pyridoxine and pyridoxal phosphate biosynthesis
Fis DNA-binding transcriptional dual regulator inhibits (-) Promoter

Function
Activates ribosomal RNA transcription, as well other genes. Plays a direct role in upstream activation of rRNA promoters. Binds to a recombinational enhancer sequence that is required to stimulate hin-mediated DNA inversion. Prevents initiation of DNA replication from oriC.